Pathway figure: Interplay of Developmental Hippo–Notch Signaling Pathways with the DNA Damage Response in Prostate Cancer
Paper: Interplay of Developmental Hippo–Notch Signaling Pathways with the DNA Damage Response in Prostate Cancer. Ioanna Mourkioti, et al. Cells. 2022 Aug;11(15):2449. PMC9367915, F1
Possible Homo sapiens genes, matched automatically to the figure's text: ATRIP, ATR, TOPBP1, WEE1, CDK1, ATM, BRCA2, BRCA1, AKT1, STK4, STK3, MST1, LATS1, LATS2, ERG, ETV1, PTEN, HEY, MYC
Possible Mus musculus genes, matched automatically to the figure's text: Atrip, Atr, Topbp1, Wee1, Cdk1, Atm, Brca2, Brca1, Tme, Akt1, Stk4, Stk3, Mst1, Lats1, Lats2, Erg, Etv1, Pten, Notch4, Notch2, Notch1, Notch3, Myc

Caption: Schematic representation of the DDR, Hippo and Notch signaling pathways in prostate cancer. (A). Mutations in DDR genes including ATM, TP53, BRCA1/2 and RAD51 are likely implicated in prostate carcinogenesis. The DDR pathway is largely conserved among different types of human cancer. (B). The Hippo kinase cascade is actively involved in prostate cancer. One of the routes through which YAP activity may be affected in prostate cancer is via MST1 kinase ubiquitination and subsequent proteosomal degradation, elicited by the molecular chaperone HSP27. Upon MST1 degradation, YAP translocates to the nucleus where it resumes its transcription coregulator activity. ETS factors and ETS-regulated genes, such as ERG, also have an important role in YAP and TAZ regulation. Especially ERG, apart from regulating the expression of YAP1, it can also bind to YAP1/TEAD binding sites and transactivate Hippo target genes. (C). The Notch pathway is deeply involved in prostate tumorigenesis. When a Notch ligand (Delta-like 1/3/4 or Jagged-1/2) binds to Notch transmembrane receptors (Notch 1/2/3/4), the receptors are cleaved by members of Metalloprotease (ADAM) family and γ-secretase. This cleavage releases the Notch intracellular domain (NICD), which translocates to the nucleus, where it regulates the expression of genes including MYC, HES, HEY, Cyclin D, etc.
